Organism: Streptococcus pyogenes MGAS10750
EC: 2.2.1.2
Specific function: Transaldolase is important for the balance of metabolites in the pentose-phosphate pathway.
Domains: Transaldolase (PF00923)

Pathways
Biosynthesis of amino acids (map01230); Biosynthesis of secondary metabolites (map01110); Carbon metabolism (map01200); Microbial metabolism in diverse environments (map01120); pentose phosphate pathway

Associated metabolites
D-Erythrose

Gene Ontology
Biological process: pentose-phosphate shunt; carbohydrate metabolic process
Cellular component: cytoplasm
Molecular function: sedoheptulose-7-phosphate:D-glyceraldehyde-3-phosphate glyceronetransferase activity; aldehyde-lyase activity

References
PMID 16636287

Protein: Probable transaldolase (gene TAL, UniProt Q1J5E9, HMDBP12823)